IL4-mediated signaling events

Organism: Homo sapiens
Source: NCI-Nature Pathway Interaction Database il4_2pathway

Outcomes:
- T-helper 2 cell differentiation: negative regulators: BCL6
- T-helper 2 cell differentiation: activators (+): IL4/IL4R/JAK1/IL2R gamma/JAK3/FES/IRS2 {active}
- T-helper 2 cell differentiation: activators (+): STAT6 (dimer) {active, form 1}
- MAPKKK cascade: activators (+): IL4/IL4R/JAK1/IL2R gamma/JAK3/SHC/SHIP/GRB2 {active}
- MAPKKK cascade: activators (+): Keratinocyte
- T-helper 1 cell differentiation: negative regulators: STAT6 (dimer) {active, form 1}
- mitosis: activators (+): T-Lymphocyte
- mitosis: activators (+): mTOR {active}
- T cell proliferation: activators (+): STAT6 (dimer) {active, form 1}
- T cell proliferation: activators (+): IL4/IL4R/JAK1/IL2R gamma/JAK3/FES/IRS2 {active}

Steps (the source gives no order; links and order are inferred where one step's product is used by another), forming a cycle whose starting point here is arbitrary:

Step 1: Gene expression
Product: IL4
Takes place in: extracellular region
Activators (+): STAT6 (dimer) {active, form 1} [nucleus]
Negative regulators: STAT6 (cleaved dimer) [nucleus]
Where:
  STAT6 (cleaved dimer) = complex of 2 STAT6 (p65)
  STAT6 (dimer) {active, form 1} = complex of 2 STAT6 {methylated L-arginine at 27, O4'-phospho-L-tyrosine at 641}
References, PMID: 8602264, 8602263, 8624821, 10072514
Followed by: step 2, T-helper 2 cell differentiation

Step 2: Complex assembly
Equation: IL4R/JAK1 [integral to membrane] + IL4 [extracellular region] => IL4/IL4R/JAK1 [integral to membrane]
Where:
  IL4R/JAK1 = complex of IL4R, JAK1
  IL4/IL4R/JAK1 = complex of IL4, IL4R, JAK1
References, PMID: 8266078, 8266076
Followed by: step 10, step 3, step 12

Step 3: Complex assembly
Equation: IL4/IL4R/JAK1 + IL2R gamma/JAK3 => IL4/IL4R/JAK1/IL2R gamma/JAK3 {active}
Takes place in: integral to membrane
Negative regulators: SOCS5
Where:
  IL2R gamma/JAK3 = complex of IL2R gamma (IL2RG), JAK3
  IL4/IL4R/JAK1/IL2R gamma/JAK3 {active} = complex of IL2R gamma (IL2RG), IL4, JAK3 {active, O4'-phospho-L-tyrosine at 980}, JAK1 {active, O4'-phospho-L-tyrosine at 1022, O4'-phospho-L-tyrosine at 1023}, IL4R {O4'-phospho-L-tyrosine at 497, O4'-phospho-L-tyrosine at 575, O4'-phospho-L-tyrosine at 603, O4'-phospho-L-tyrosine at 631, O4'-phospho-L-tyrosine at 713}
References, PMID: 8624802, 7822337, 12242343, 9799097, 8134361, 9380721, 8458387, 12459556, 1948049, 7973658
Followed by: step 5, step 35, step 15, step 27, step 41, step 4, step 49, step 25, step 13, step 30, step 8, step 58, step 16

Step 4: Complex assembly
Equation: SHP1 (PTPN6) + IL4/IL4R/JAK1/IL2R gamma/JAK3 {active} [integral to membrane] => IL4/IL4R/JAK1/IL2R gamma/JAK3/SHP1 {active} [integral to membrane]
Where:
  IL4/IL4R/JAK1/IL2R gamma/JAK3/SHP1 {active} = complex of IL2R gamma (IL2RG), IL4, JAK3 {active, O4'-phospho-L-tyrosine at 980}, JAK1 {active, O4'-phospho-L-tyrosine at 1022, O4'-phospho-L-tyrosine at 1023}, IL4R {O4'-phospho-L-tyrosine at 497, O4'-phospho-L-tyrosine at 575, O4'-phospho-L-tyrosine at 603, O4'-phospho-L-tyrosine at 631, O4'-phospho-L-tyrosine at 713}, SHP1 (PTPN6)
References, PMID: 9065461, 11714803
Followed by: step 5, step 18

Step 5
Equation: STAT6 {methylated L-arginine at 27} => STAT6 {active, methylated L-arginine at 27, O4'-phospho-L-tyrosine at 641}
Takes place in: cytoplasm
Catalysed by: IL4/IL4R/JAK1/IL2R gamma/JAK3 {active} [integral to membrane]
Negative regulators: IL4/IL4R/JAK1/IL2R gamma/JAK3/SHP1 {active} [integral to membrane]
References, PMID: 8085155, 11714803, 7544011, 8602264, 15153491, 9852037, 12459556, 7760829
Followed by: step 6

Step 6: Complex assembly
Equation: 2 STAT6 {active, methylated L-arginine at 27, O4'-phospho-L-tyrosine at 641} => STAT6 (dimer) {active, form 1}
Takes place in: cytoplasm
References, PMID: 9651359, 17200144
Followed by: step 7

Step 7: Transport
Equation: STAT6 (dimer) {active, form 1} [cytoplasm] => STAT6 (dimer) {active, form 1} [nucleus]
References, PMID: 8085155
Followed by: step 32, step 1, step 33, step 34, step 35, step 36, step 37, step 38, step 39, step 40, step 42, step 43, step 44, step 45, step 46, step 47, step 48, step 50, step 51, step 52, step 53, step 54, step 55, step 28, step 8, step 56, step 57, step 59, step 60, step 61, T cell proliferation, T-helper 1 cell differentiation, T-helper 2 cell differentiation

Step 8: Complex assembly
Equation: ETS1 + STAT6 (dimer) {active, form 1} [nucleus] => STAT6 (dimer)/ETS1 {active} [nucleus]
Catalysed by: IL4/IL4R/JAK1/IL2R gamma/JAK3 {active} [integral to membrane]
Where:
  STAT6 (dimer)/ETS1 {active} = complex of 2 STAT6 {methylated L-arginine at 27, O4'-phospho-L-tyrosine at 641}, ETS1
References, PMID: 15199062
Followed by: step 9

Step 9: Gene expression
Product: SOCS1
Activators (+): STAT6 (dimer)/ETS1 {active} [nucleus]
References, PMID: 14634100, 15199062
Followed by: step 10, step 12

Step 10: Complex assembly
Equation: IL4/IL4R/JAK1 [integral to membrane] + IL13RA1/JAK2 => IL4/IL4R/JAK1/IL13RA1/JAK2 {active} [integral to membrane]
Negative regulators: SOCS1
Where:
  IL13RA1/JAK2 = complex of IL13RA1, Jak2
  IL4/IL4R/JAK1/IL13RA1/JAK2 {active} = complex of IL13RA1, IL4, IL4R {O4'-phospho-L-tyrosine at 497, O4'-phospho-L-tyrosine at 575, O4'-phospho-L-tyrosine at 603, O4'-phospho-L-tyrosine at 631}, Jak2 {active, O4'-phospho-L-tyrosine at 1007, O4'-phospho-L-tyrosine at 1008}, JAK1 {active, O4'-phospho-L-tyrosine at 1022, O4'-phospho-L-tyrosine at 1023}
References, PMID: 9013879, 7721786, 10950967, 8992992, 10201892, 8609418
Followed by: step 11

Step 11
Equation: STAT6 {methylated L-arginine at 27} => STAT6 {active, methylated L-arginine at 27, O4'-phospho-L-tyrosine at 641}
Takes place in: cytoplasm
Catalysed by: IL4/IL4R/JAK1/IL13RA1/JAK2 {active} [integral to membrane]
References, PMID: 8609418, 8085155
Followed by: step 6

Step 12: Complex assembly
Equation: IL4/IL4R/JAK1 + IL2R gamma/JAK3 => IL4/IL4R/JAK1/IL2R gamma/JAK3 {active}
Takes place in: integral to membrane
Negative regulators: SOCS1
References, PMID: 8624802, 7822337, 9799097, 8134361, 9380721, 10950967, 10201892, 8458387, 12459556, 1948049, 7973658
Followed by: step 5, step 35, step 15, step 27, step 41, step 4, step 49, step 25, step 13, step 30, step 8, step 58, step 16

Step 13: Complex assembly
Equation: Fes + IL4/IL4R/JAK1/IL2R gamma/JAK3 {active} [integral to membrane] => IL4/IL4R/JAK1/IL2R gamma/JAK3/FES {active} [integral to membrane]
Where:
  IL4/IL4R/JAK1/IL2R gamma/JAK3/FES {active} = complex of IL2R gamma (IL2RG), IL4, JAK3 {active, O4'-phospho-L-tyrosine at 980}, Fes {O4'-phospho-L-tyrosine}, JAK1 {active, O4'-phospho-L-tyrosine at 1022, O4'-phospho-L-tyrosine at 1023}, IL4R {O4'-phospho-L-tyrosine at 497, O4'-phospho-L-tyrosine at 575, O4'-phospho-L-tyrosine at 603, O4'-phospho-L-tyrosine at 631, O4'-phospho-L-tyrosine at 713}
References, PMID: 11160325
Followed by: step 14

Step 14: Complex assembly
Equation: IL4/IL4R/JAK1/IL2R gamma/JAK3/FES {active} [integral to membrane] + IRS2 => IL4/IL4R/JAK1/IL2R gamma/JAK3/FES/IRS2 {active} [integral to membrane]
Where:
  IL4/IL4R/JAK1/IL2R gamma/JAK3/FES/IRS2 {active} = complex of IL2R gamma (IL2RG), IL4, JAK3 {active, O4'-phospho-L-tyrosine at 980}, IRS2 {O4'-phospho-L-tyrosine}, Fes {O4'-phospho-L-tyrosine}, JAK1 {active, O4'-phospho-L-tyrosine at 1022, O4'-phospho-L-tyrosine at 1023}, IL4R {O4'-phospho-L-tyrosine at 497, O4'-phospho-L-tyrosine at 575, O4'-phospho-L-tyrosine at 603, O4'-phospho-L-tyrosine at 631, O4'-phospho-L-tyrosine at 713}
References, PMID: 11160325, 7499365, 7675087
Followed by: step 19, T cell proliferation, T-helper 2 cell differentiation

Step 15: Complex assembly
Equation: IL4/IL4R/JAK1/IL2R gamma/JAK3 {active} [integral to membrane] + IRS1 => IL4/IL4R/JAK1/IL2R gamma/JAK3/IRS1 {active} [integral to membrane]
Where:
  IL4/IL4R/JAK1/IL2R gamma/JAK3/IRS1 {active} = complex of IL2R gamma (IL2RG), IL4, JAK3 {active, O4'-phospho-L-tyrosine at 980}, IRS1 {O4'-phospho-L-tyrosine}, JAK1 {active, O4'-phospho-L-tyrosine at 1022, O4'-phospho-L-tyrosine at 1023}, IL4R {O4'-phospho-L-tyrosine at 497, O4'-phospho-L-tyrosine at 575, O4'-phospho-L-tyrosine at 603, O4'-phospho-L-tyrosine at 631, O4'-phospho-L-tyrosine at 713}
References, PMID: 8124718, 7499365
Followed by: step 20

Step 16
Equation: Cbl => Cbl {active, O4'-phospho-L-tyrosine}
Takes place in: cytoplasm
Catalysed by: IL4/IL4R/JAK1/IL2R gamma/JAK3 {active} [integral to membrane]
References, PMID: 9414268
Followed by: step 17

Step 17
Equation: PI3K {form 2} => PI3K {active, form 2}
Takes place in: plasma membrane
Catalysed by: Cbl {active, O4'-phospho-L-tyrosine} [cytoplasm]
Where:
  PI3K {form 2} = complex of P110-alpha (PIK3CA), PIK3R1
  PI3K {active, form 2} = complex of P110-alpha (PIK3CA), PIK3R1 {O4'-phospho-L-tyrosine}
References, PMID: 9414268
Followed by: step 22, step 24, step 21, step 18

Step 18
Equation: PI3K {active, form 2} => PI3K {form 2}
Takes place in: plasma membrane
Catalysed by: IL4/IL4R/JAK1/IL2R gamma/JAK3/SHP1 {active} [integral to membrane]
Activators (+): the process B-Lymphocyte
References, PMID: 9065461
Followed by: step 19, step 20, step 17

Step 19
Equation: PI3K {form 2} => PI3K {active, form 2}
Takes place in: plasma membrane
Catalysed by: IL4/IL4R/JAK1/IL2R gamma/JAK3/FES/IRS2 {active} [integral to membrane]
References, PMID: 8916957, 11160325, 7675087, 11739727
Followed by: step 22, step 24, step 21, step 18

Step 20
Equation: PI3K {form 2} => PI3K {active, form 2}
Takes place in: plasma membrane
Catalysed by: IL4/IL4R/JAK1/IL2R gamma/JAK3/IRS1 {active} [integral to membrane]
References, PMID: 7499365, 7675087
Followed by: step 22, step 24, step 21, step 18

Step 21
Equation: PI-4-5-P2 => PI-3-4-5-P3
Takes place in: plasma membrane
Catalysed by: PI3K {active, form 2}
Followed by: step 22, step 24

Step 22
Equation: mTOR => mTOR {active}
Catalysed by: PI3K {active, form 2} [plasma membrane] | PI-3-4-5-P3 [plasma membrane]
References, PMID: 10843732
Followed by: step 23, mitosis

Step 23: Transport with reaction
Equation: p70S6K (RPS6KB1) [cytoplasm] => p70S6K (RPS6KB1) {active} [plasma membrane]
Catalysed by: mTOR {active}
References, PMID: 11160325

Step 24: Transport with reaction
Equation: Akt1 [cytoplasm] => Akt1 {active, O-phospho-L-threonine at 308, O-phospho-L-serine at 473} [plasma membrane]
Catalysed by: PI3K {active, form 2} [plasma membrane] | PI-3-4-5-P3 [plasma membrane]
References, PMID: 14557412

Step 25: Complex assembly
Equation: IL4/IL4R/JAK1/IL2R gamma/JAK3 {active} [integral to membrane] + SHC (SHC1) + SHIP [cytoplasm] => IL4/IL4R/JAK1/IL2R gamma/JAK3/SHC/SHIP {active} [integral to membrane]
Activators (+): the process B-Lymphocyte
Where:
  IL4/IL4R/JAK1/IL2R gamma/JAK3/SHC/SHIP {active} = complex of IL2R gamma (IL2RG), IL4, JAK3 {active, O4'-phospho-L-tyrosine at 980}, SHIP {O4'-phospho-L-tyrosine}, JAK1 {active, O4'-phospho-L-tyrosine at 1022, O4'-phospho-L-tyrosine at 1023}, SHC (SHC1) {O4'-phospho-L-tyrosine}, IL4R {O4'-phospho-L-tyrosine at 497, O4'-phospho-L-tyrosine at 575, O4'-phospho-L-tyrosine at 603, O4'-phospho-L-tyrosine at 631, O4'-phospho-L-tyrosine at 713}
References, PMID: 8557643, 8621475
Followed by: step 26

Step 26: Complex assembly
Equation: Grb2 [cytoplasm] + IL4/IL4R/JAK1/IL2R gamma/JAK3/SHC/SHIP {active} [integral to membrane] => IL4/IL4R/JAK1/IL2R gamma/JAK3/SHC/SHIP/GRB2 {active} [integral to membrane]
Where:
  IL4/IL4R/JAK1/IL2R gamma/JAK3/SHC/SHIP/GRB2 {active} = complex of IL2R gamma (IL2RG), IL4, JAK3 {active, O4'-phospho-L-tyrosine at 980}, SHIP {O4'-phospho-L-tyrosine}, JAK1 {active, O4'-phospho-L-tyrosine at 1022, O4'-phospho-L-tyrosine at 1023}, SHC (SHC1) {O4'-phospho-L-tyrosine}, IL4R {O4'-phospho-L-tyrosine at 497, O4'-phospho-L-tyrosine at 575, O4'-phospho-L-tyrosine at 603, O4'-phospho-L-tyrosine at 631, O4'-phospho-L-tyrosine at 713}, Grb2
References, PMID: 8621475
Followed by: MAPKKK cascade

Step 27: Gene expression
Product: IRF4
Takes place in: nucleus
Activators (+): the process B-Lymphocyte | CD40LG | IL4/IL4R/JAK1/IL2R gamma/JAK3 {active} [integral to membrane]
References, PMID: 10601358
Followed by: step 29

Step 28: Gene expression
Product: EGR2
Activators (+): the process B-Lymphocyte | STAT6 (dimer) {active, form 1} [nucleus]
References, PMID: 11801631
Followed by: step 29

Step 29: Gene expression
Product: FCER2
Activators (+): the process B-Lymphocyte | STAT6 (dimer)/PARP14 {active} [nucleus] | IRF4 [nucleus] | EGR2
Negative regulators: IRF4/BCL6
Where:
  STAT6 (dimer)/PARP14 {active} = complex of 2 STAT6 {methylated L-arginine at 27, O4'-phospho-L-tyrosine at 641}, PARP14
  IRF4/BCL6 = complex of BCL6, IRF4
References, PMID: 11801631, 10601358, 8624803, 8602263, 7694370, 16537510

Step 30
Equation: p38 alpha (MAPK14) => p38 alpha (MAPK14) {active, O-phospho-L-threonine at 180, O4'-phospho-L-tyrosine at 182}
Catalysed by: IL4/IL4R/JAK1/IL2R gamma/JAK3 {active} [integral to membrane]
References, PMID: 15728454
Followed by: step 31

Step 31: Gene expression
Product: SOCS3
Activators (+): p38 alpha (MAPK14) {active, O-phospho-L-threonine at 180, O4'-phospho-L-tyrosine at 182}
References, PMID: 15728454

Step 32: Gene expression
Product: IgE (IGHE)
Activators (+): the process B-Lymphocyte | the process positive regulation of NF-kappaB transcription factor activity | STAT6 (dimer) {active, form 1} [nucleus] | CEBPB
Negative regulators: a-cMyb
Where:
  a-cMyb = any of A-Myb (MYBL1), Myb
References, PMID: 8602264, 7807002, 1997653, 12044779, 8602263, 8258319, 8624821

Step 33: Gene expression
Product: ALOX15
Activators (+): STAT6 (dimer) {active, form 1} [nucleus]
References, PMID: 10657944

Step 34: Gene expression
Product: TNFB (LTA)
Takes place in: extracellular region
Activators (+): the process B-Lymphocyte | STAT6 (dimer) {active, form 1} [nucleus]
References, PMID: 9541585

Step 35
Equation: STAT6 (dimer) {active, form 1} => STAT6 (cleaved dimer)
Takes place in: nucleus
Catalysed by: IL4/IL4R/JAK1/IL2R gamma/JAK3 {active} [integral to membrane]
Activators (+): the process mast cell activation
References, PMID: 10072514

Step 36: Gene expression
Product: OPRM1
Activators (+): STAT6 (dimer) {active, form 1} [nucleus]
References, PMID: 11572871

Step 37: Gene expression
Product: COL1A2
Activators (+): the process positive regulation of NF-kappaB transcription factor activity | the process Fibroblast | SP1 | STAT6 (dimer) {active, form 1} [nucleus]
References, PMID: 14603527

Step 38: Gene expression
Product: Thy1
Activators (+): the process B-Lymphocyte | STAT6 (dimer) {active, form 1} [nucleus]
References, PMID: 8602264

Step 39: Gene expression
Product: AID (AICDA)
Activators (+): the process positive regulation of NF-kappaB transcription factor activity | STAT6 (dimer) {active, form 1} [nucleus]
References, PMID: 14978013

Step 40: Gene expression
Product: IL5
Takes place in: extracellular region
Activators (+): STAT6 (dimer) {active, form 1} [nucleus]
References, PMID: 8602264, 8602263, 8624821

Step 41: Complex assembly
Equation: 2 STAT5 [cytoplasm] => STAT5 (dimer)-active {active} [nucleus]
Catalysed by: IL4/IL4R/JAK1/IL2R gamma/JAK3 {active} [integral to membrane]
Activators (+): the process T-Lymphocyte | the process positive regulation of NF-kappaB transcription factor activity
Where:
  STAT5 = any of STAT5A, STAT5B
  STAT5 (dimer)-active {active} = any of STAT5B (dimer) {active, form 1}, STAT5A/B (dimer) {active}, STAT5A (dimer) {active, form 1}
  STAT5B (dimer) {active, form 1} = complex of 2 STAT5B {O4'-phospho-L-tyrosine at 699}
  STAT5A (dimer) {active, form 1} = complex of 2 STAT5A {O4'-phospho-L-tyrosine at 694}
References, PMID: 11160275

Step 42: Gene expression
Product: PSEL (SELP)
Activators (+): STAT6 (dimer) {active, form 1} [nucleus]
References, PMID: 10364072

Step 43: Gene expression
Product: CCL26
Takes place in: extracellular region
Activators (+): STAT6 (dimer) {active, form 1} [nucleus]
References, PMID: 11544308

Step 44: Gene expression
Product: COL1A1
Activators (+): the process Fibroblast | STAT6 (dimer) {active, form 1} [nucleus] | GTF3A
References, PMID: 14603527

Step 45: Gene expression
Product: IgHG4 (IGHG1)
Activators (+): the process B-Lymphocyte | STAT6 (dimer) {active, form 1} [nucleus] | CEBPB
References, PMID: 8089482, 1997653, 8602263, 8258319, 7694370

Step 46: Gene expression
Product: BCL-X(L) (BCL2L1)
Activators (+): the process B-Lymphocyte | STAT6 (dimer) {active, form 1} [nucleus]
References, PMID: 12023955

Step 47: Gene expression
Product: IL4R
Activators (+): STAT6 (dimer) {active, form 1} [nucleus]
References, PMID: 8810328, 8624821

Step 48: Gene expression
Product: ARG1
Activators (+): the process Macrophage | SPI1 | STAT6 (dimer) {active, form 1} [nucleus] | CEBPB
References, PMID: 15187136, 11160269

Step 49: Complex assembly
Equation: IL4/IL4R/JAK1/IL2R gamma/JAK3 {active} [integral to membrane] + Dok-R (DOK2) => IL4/IL4R/JAK1/IL2R gamma/JAK3/Dok-R {active} [integral to membrane]
Where:
  IL4/IL4R/JAK1/IL2R gamma/JAK3/Dok-R {active} = complex of IL2R gamma (IL2RG), IL4, JAK3 {active, O4'-phospho-L-tyrosine at 980}, JAK1 {active, O4'-phospho-L-tyrosine at 1022, O4'-phospho-L-tyrosine at 1023}, DokR (DOK2) {O4'-phospho-L-tyrosine}, IL4R {O4'-phospho-L-tyrosine at 497, O4'-phospho-L-tyrosine at 575, O4'-phospho-L-tyrosine at 603, O4'-phospho-L-tyrosine at 631, O4'-phospho-L-tyrosine at 713}
References, PMID: 9697832

Step 50: Gene expression
Product: beta3 Integrin (ITGB3)
Activators (+): STAT6 (dimer) {active, form 1} [nucleus]
References, PMID: 11241672

Step 51: Gene expression
Product: IL13RA2
Activators (+): STAT6 (dimer) {active, form 1} [nucleus]
References, PMID: 12776189

Step 52: Gene expression
Product: FIZZ1 (RETNLB)
Activators (+): STAT6 (dimer) {active, form 1} [nucleus]
References, PMID: 12574343

Step 53: Gene expression
Product: IL10
Takes place in: extracellular region
Activators (+): STAT6 (dimer) {active, form 1} [nucleus]
References, PMID: 8602264, 8602263

Step 54: Gene expression
Product: PIGR
Activators (+): STAT6 (dimer) {active, form 1} [nucleus]
References, PMID: 11034397

Step 55: Gene expression
Product: CCL17
Takes place in: extracellular region
Activators (+): STAT6 (dimer) {active, form 1} [nucleus]
References, PMID: 16810739

Step 56: Gene expression
Product: MHC II antigens (CD74)
Activators (+): the process B-Lymphocyte | STAT6 (dimer) {active, form 1} [nucleus]
References, PMID: 8602264, 8602263, 8624821, 3144043

Step 57: Gene expression
Product: TFF3
Takes place in: extracellular region
Activators (+): STAT6 (dimer) {active, form 1} [nucleus]
References, PMID: 15004182

Step 58: Complex assembly
Equation: IL4/IL4R/JAK1/IL2R gamma/JAK3 {active} [integral to membrane] + SHIP [cytoplasm] => IL4/IL4R/JAK1/IL2R gamma/JAK3/SHIP {active} [integral to membrane]
Where:
  IL4/IL4R/JAK1/IL2R gamma/JAK3/SHIP {active} = complex of IL2R gamma (IL2RG), IL4, JAK3 {active, O4'-phospho-L-tyrosine at 980}, SHIP {O4'-phospho-L-tyrosine}, JAK1 {active, O4'-phospho-L-tyrosine at 1022, O4'-phospho-L-tyrosine at 1023}, IL4R {O4'-phospho-L-tyrosine at 497, O4'-phospho-L-tyrosine at 575, O4'-phospho-L-tyrosine at 603, O4'-phospho-L-tyrosine at 631, O4'-phospho-L-tyrosine at 713}
References, PMID: 9670964, 11714803

Step 59: Gene expression
Product: CCL11
Takes place in: extracellular region
Activators (+): the process positive regulation of NF-kappaB transcription factor activity | STAT6 (dimer) {active, form 1} [nucleus]
References, PMID: 10586089, 17541284

Step 60: Gene expression
Product: IgHG3
Activators (+): the process positive regulation of NF-kappaB transcription factor activity | STAT6 (dimer) {active, form 1} [nucleus]
References, PMID: 10228008

Step 61: Gene expression
Product: IgE (IGHE)
Activators (+): the process B-Lymphocyte | the process positive regulation of NF-kappaB transcription factor activity | STAT6 (dimer) {active, form 1} [nucleus] | CEBPB
Negative regulators: BCL6 | HMGIY (HMGA1)
References, PMID: 10490661, 7807002, 7705411, 1997653, 8602263, 15659391, 8602264, 8258319, 8624821

Genes (66): AICDA, AKT1, ALOX15, ARG1, BCL2L1, BCL6, CBL, CCL11, CCL17, CCL26, CD40LG, CD74, CEBPB, COL1A1, COL1A2, DOK2, EGR2, ETS1, FCER2, FES, GRB2, GTF3A, HMGA1, IGHE, IGHG1, IGHG3, IL10, IL13RA1, IL13RA2, IL2RG, IL4, IL4R, IL5, IRF4, IRS1, IRS2, ITGB3, JAK1, JAK2, JAK3, LTA, MAPK14, MTOR, MYB, MYBL1, O00145, OPRM1, PARP14, PIGR, PIK3CA, PIK3R1, PTPN6, RETNLB, RPS6KB1, SELP, SHC1, SOCS1, SOCS3, SOCS5, SP1, SPI1, STAT5A, STAT5B, STAT6, TFF3, THY1